Regulon: LSEI_0368 regulon
Organism: Lactobacillus rhamnosus GG
Source: RegPrecise 3
Regulator type: Transcription factor
Regulation mode: repressor
Size: 5 genes in 2 operons
Method: comparative genomics reconstruction; positions are relative to the first gene's start codon
Biological process: Sugar utilization
Regulator family: LacI
Regulator locus tag: LGG_00419
Regulog: LSEI_0368 - Lactobacillaceae

Regulated operons:
- tal-LSEI_0366-LGG_00416-LGG_00415. Sites: GTGCGAAAACGTTTACACAA at -141 (score 6.5); TTGCGTAAACGTTACCGCAA at -43 (score 6.7). Genes: tal (LGG_00418): Transaldolase (EC 2.2.1.2); LSEI_0366 (LGG_00417): Predicted PTS, EIICD component (EC 2.7.1.69), similar to mannose PTS; LGG_00416: Predicted PTS, EIIA component; LGG_00415: Predicted PTS, EIIB component.
- LSEI_0368. Sites: TTGCGGTAACGTTTACGCAA at -180 (score 6.7); TTGTGTAAACGTTTTCGCAC at -82 (score 6.5). Genes: LSEI_0368 (LGG_00419): Predicted sugar utilization transcriptional regulator, LacI family.
